Organism: Mus musculus

Ligands in cell-cell communication lists:
1. Bglap (Osteocalcin): listed by ConnectomeDB2025; PMID 28851741

Receptor: Gpr158
Protein name: Metabotropic glycine receptor